Organism: Homo sapiens
Source: DisGeNet, disease

Members (5):
- CCL2, CCL5, IL6, NFKB1, SLC26A1

Category: Hyperoxaluria